Compound: 3-Dehydrocarnitine
KEGG compound C02636
Also called: 3-Carboxy-N,N,N-trimethyl-2-oxo-1-propanaminium

Properties:
* Formula: C7H14NO3
* Exact mass: 160.0974
* Mol weight: 160.19

Reactions:
* (S)-Carnitine + NAD+ <=> 3-Dehydrocarnitine + NADH + H+ (R01921, EC 1.1.1.254)
* Carnitine + NAD+ <=> 3-Dehydrocarnitine + NADH + H+ (R02395, EC 1.1.1.108)
* 3-Dehydrocarnitine + Acetyl-CoA <=> Acetoacetate + Betaine-CoA (R13359, EC 2.3.1.317)

Cross-references:
* CAS: 10457-99-5
* PubChem: 5616
* ChEBI: 16758
* NIKKAJI: J794.316D
